Regulator: SALL3 (spalt like transcription factor 3)
Species: Homo sapiens
Database: CollecTRI2
Regulator class: DNA-binding transcription factor
Content: signed links from curated resources and from text mining of abstracts (ExTRI2); counts in brackets are statements of an increase or a decrease

Activated targets (4):
- LHX1 (LIM homeobox 1): ExTRI2; PMID 21558380
- EPHA3 (EPH receptor A3): ExTRI2; PMID 19168674
- TH (tyrosine hydroxylase): ExTRI2; PMID 21701790
- EPHA4 (EPH receptor A4): ExTRI2; PMID 19168674

Repressed targets (2):
- HDAC9 (histone deacetylase 9): TRRUST; PMID 18332107
- DNMT3A (DNA methyltransferase 3 alpha): ExTRI2, TRRUST (0 up, 2 down); PMID 19139273, 31327173
